Chromium Compounds
Homo sapiens, Comparative Toxicogenomics Database, MeSH D017608

Chromium Compounds results in increased activity of protein:
- CASP3, MAP3K5, PARP1, RAC1, SRC (PMID 19406221)
